Regulon: Rv1719 regulon
Species: Mycobacterium tuberculosis H37Rv
Database: Abasy Atlas
Regulator gene: transcriptional regulator

Repressed targets (4):
- Rv3067, hypothetical protein: weak evidence
- lpdA, NAD(P)H quinone reductase LpdA: weak evidence
- Rv3725, oxidoreductase: weak evidence
- def, polypeptide deformylase: weak evidence

Targets with no stated sign (33):
- rsmA, anti-sigma-M factor RsmA: weak evidence
- eccD3, ESX-3 secretion system protein EccD: weak evidence
- dagK, diacylglycerol kinase: weak evidence
- relJ, antitoxin RelJ: weak evidence
- Rv3289c, transmembrane protein: weak evidence
- Rv3066, DeoR family transcriptional regulator: weak evidence
- lprK, Mce family lipoprotein LprK: weak evidence
- Rv1816, HTH-type transcriptional regulator: weak evidence
- Rv2542, hypothetical protein: weak evidence
- Rv1714, oxidoreductase: weak evidence
- Rv2966c, methyltransferase: weak evidence
- vapB17, antitoxin VapB17: weak evidence
- folD, bifunctional methylenetetrahydrofolate dehydrogenase/methenyltetrahydrofolate cyclohydrolase: weak evidence
- mce1F, Mce family protein Mce1F: weak evidence
- fadE27, acyl-CoA dehydrogenase FadE27: weak evidence
- Rv2989, transcriptional regulator: weak evidence
- leuC, 3-isopropylmalate dehydratase large subunit: weak evidence
- Rv2205c, hypothetical protein: weak evidence
- lysA, diaminopimelate decarboxylase: weak evidence
- mobA, molybdenum cofactor guanylyltransferase: weak evidence
- infC, initiation factor IF-3: weak evidence
- Rv2489c, alanine-rich protein: weak evidence
- lysX, bifunctional lysine--tRNA ligase/phosphatidylglycerol lysyltransferase: weak evidence
- cyp137, cytochrome P450 Cyp137: weak evidence
- Rv3387, transposase: weak evidence
- zmp1, zinc metalloprotease: weak evidence
- hycD, formate hydrogenlyase HycD: weak evidence
- fadD17, long-chain-fatty-acid--CoA ligase FadD17: weak evidence
- vapB27, antitoxin VapB27: weak evidence
- Rv2570, hypothetical protein: weak evidence
- Rv0687, NAD-dependent oxidoreductase: weak evidence
- nadB, L-aspartate oxidase: weak evidence
- ppe3, PPE family protein PPE3: weak evidence
